Type: chemical
Organism: Homo sapiens

Targets:
- [this chemical] down-regulates the activity of ACHE by chemical inhibition. PMID 17888667

Regulator: neostigmine
Identifier: CHEBI:7514